Galactocerebroside biosynthesis pathways of Mycoplasma species: an antigen triggering Guillain–Barré–Stohl syndrome
Galactocerebroside biosynthesis pathways of Mycoplasma species: an antigen triggering Guillain–Barré–Stohl syndrome. Erika Gaspari, et al. Microb Biotechnol. 2021 May;14(3):1201-1211. PMC8085918, F3

In vivo galactocerebroside biosynthesis pathway in Mycoplasma pneumoniae according to functional analysis. M. pneumoniae favours the import on glucose over galactose in vivo. Once in the cytosol, UDP‐glucose in converted into UDP‐galactose by the epimerase containing the functional domain PF16363, encoded by gene mpn257. UDP‐galactose is then used by one of the glycosyltransferases encoded by mpn028, mpn483 or mpn075, all containing the functional domain M200535. The import of ceramide and the synthesis of galactocerebroside are supported by experimental evidences.
